Pathway figure: MicroRNA Profiling Implies New Markers of Gemcitabine Chemoresistance in Mutant p53 Pancreatic Ductal Adenocarcinoma
Paper: MicroRNA Profiling Implies New Markers of Gemcitabine Chemoresistance in Mutant p53 Pancreatic Ductal Adenocarcinoma. Sameer A. Dhayat, et al. PLoS One. 2015;10(11):e0143755. PMC4659591, Fig 10
Text mining of the figure suggests these Homo sapiens genes: CDK4, CDK6, CDK1, CDK2, MIR378A, TP53, BAD, BAX, MYC, BNIP3, IGF1R, IGF2, IGF1

Caption: Target analysis was performed by Ingenuity Pathway Analysis and DIANA-mirPath.
